Regulation of sprouting angiogenesis enabled by bcar1 Drer
GO-CAM causal activity model. Organism: Danio rerio.
Gene products: bcar1

Activities:
1. activity of bcar1 [PMID 32973180]
   is causally upstream of or within regulation of sprouting angiogenesis [PMID 32973180]

2. activity of bcar1 [PMID 32973180]
   is causally upstream of or within regulation of lymphangiogenesis [PMID 32973180]
Other statements:
- bcar1
- molecular_function
- regulation of sprouting angiogenesis